probable permease of ABC transporter (PA3253)

Organism: Pseudomonas aeruginosa PAO1
Location: Cytoplasmic Membrane
General function: transport

Gene Ontology:
Component: membrane
Process: transport